MNXR167849: reaction in the MetaNetX namespace

Reaction: a 1-acyl-sn-glycero-3-phosphoethanolamine + (9Z,12Z)-octadecadienoate = 1-acyl-2-(9Z,12Z)-octadecadienoyl-sn-glycero-3-phosphoethanolamine + H2O
Not balanced or not checked.
Compounds:
- a 1-acyl-sn-glycero-3-phosphoethanolamine (MNXM1107784; chebi:64381), C6H13NO7P*, charge 0, SMILES [*]C(=O)OC[C@@H](O)COP(=O)([O-])OCC[NH3+]
- (9Z,12Z)-octadecadienoate (MNXM1108069; chebi:30245), C18H31O2, charge -1, SMILES CCCCC/C=C\C/C=C\CCCCCCCC(=O)[O-]
- 1-acyl-2-(9Z,12Z)-octadecadienoyl-sn-glycero-3-phosphoethanolamine (MNXM146784; chebi:75069), C24H43NO8P*, charge 0, SMILES [*]C(=O)OC[C@H](COP(=O)([O-])OCC[NH3+])OC(=O)CCCCCCC/C=C\C/C=C\CCCCC
- H2O (WATER; mnx:WATER), H2O, charge 0, SMILES [H]O[H]

The same reaction in each source database:
- Rhea 40639: 1-acyl-2-(9Z,12Z)-octadecadienoyl-sn-glycero-3-phosphoethanolamine + H2O = a 1-acyl-sn-glycero-3-phosphoethanolamine + (9Z,12Z)-octadecadienoate + H(+)
